Pathway: L-lysine biosynthesis via DAP pathway
Organism: Histophilus somni (strain 2336) (Haemophilus somnus)

Class: Amino-acid biosynthesis

Sub-pathway: (S)-tetrahydrodipicolinate from L-aspartate
Step 3 of 4: 4-hydroxy-tetrahydrodipicolinate synthase, gene dapA (HSM_1779), UniProt B0UVZ8, EC 4.3.3.7
  L-aspartate 4-semialdehyde + pyruvate = (2S,4S)-4-hydroxy-2,3,4,5-tetrahydrodipicolinate + H2O + H(+) [RHEA:34171]
  Location: Cytoplasm
  Evidence for the pathway: by sequence model
Step 4 of 4: 4-hydroxy-tetrahydrodipicolinate reductase, gene dapB (HSM_1304), UniProt B0UU27, EC 1.17.1.8
  (S)-2,3,4,5-tetrahydrodipicolinate + NAD(+) + H2O = (2S,4S)-4-hydroxy-2,3,4,5-tetrahydrodipicolinate + NADH + H(+) [RHEA:35323]
  (S)-2,3,4,5-tetrahydrodipicolinate + NADP(+) + H2O = (2S,4S)-4-hydroxy-2,3,4,5-tetrahydrodipicolinate + NADPH + H(+) [RHEA:35331]
  Location: Cytoplasm
  Evidence for the pathway: by sequence model

Sub-pathway: LL-2,6-diaminopimelate from (S)-tetrahydrodipicolinate (succinylase route)
Step 1 of 3: 2,3,4,5-tetrahydropyridine-2,6-dicarboxylate N-succinyltransferase, gene dapD (HSM_1252), UniProt B0UTX7, EC 2.3.1.117
  (S)-2,3,4,5-tetrahydrodipicolinate + succinyl-CoA + H2O = (S)-2-succinylamino-6-oxoheptanedioate + CoA [RHEA:17325]
  Location: Cytoplasm
  Evidence for the pathway: by sequence model
Step 3 of 3: Succinyl-diaminopimelate desuccinylase, gene dapE (HSM_0927), UniProt B0UT10, EC 3.5.1.18
  N-succinyl-(2S,6S)-2,6-diaminopimelate + H2O = (2S,6S)-2,6-diaminopimelate + succinate [RHEA:22608]
  Cofactors: Zn(2+), Co(2+)
  Evidence for the pathway: by sequence model

Sub-pathway: DL-2,6-diaminopimelate from LL-2,6-diaminopimelate
Step 1 of 1: Diaminopimelate epimerase, gene dapF (HSM_0400), UniProt B0UWU6, EC 5.1.1.7
  (2S,6S)-2,6-diaminopimelate = meso-2,6-diaminopimelate [RHEA:15393]
  Location: Cytoplasm
  Evidence for the pathway: by sequence model
